B3GALT4
Organism: Homo sapiens
Identifier: O96024
Protein name: Beta-1,3-galactosyltransferase 4

Regulation collected from pathway and interaction resources:
- AR (Androgen receptor) regulates transcription of B3GALT4 [HTRIdb; PMID 20610535]
- FOXP3 (Forkhead box protein P3) regulates transcription of B3GALT4 [HTRIdb; PMID 20554955]
- hsa-miR-125b targets the mRNA of B3GALT4 [miRecords; PMID 18056640]
- Binding partners, no direction known: DDX19B [HPRD, SPIKE; PMID 16169070]

Intercellular roles and location: intracellular, transmembrane